Automatic matches of the figure's words to Homo sapiens gene names (unchecked): LCMT2, TYW5

Caption: Biosynthetic pathway of wybutosine. The chemical structures of (A) 7-(α-amino-α-carboxypropyl)wyosine (yW-72), (B) undermodified hydroxywybutosine (OHyW*), (C) hydroxywybutosine (OHyW) and (D) wybutosine (yW) are shown.
Paper: Crystal structure of a novel JmjC-domain-containing protein, TYW5, involved in tRNA modification. Megumi Kato, et al. Nucleic Acids Res. 2011 Mar;39(4):1576-1585. PMC3045595, F1
Pathway figure: Biosynthetic pathway of wybutosine
